Polypeptide chain elongation in Flavobacterium johnsoniae (strain ATCC 17061 / DSM 2064 / JCM 8514 / BCRC 14874 / CCUG 350202 / NBRC 14942 / NCIMB 11054 / UW101) (Cytophaga johnsonae)

Class: Protein biosynthesis

Member: Elongation factor P, gene efp (Fjoh_2901), UniProt A5FFT9
  Location: Cytoplasm
  Function: Involved in peptide bond synthesis. Stimulates efficient translation and peptide-bond synthesis on native or reconstituted 70S ribosomes in vitro. Probably functions indirectly by altering the affinity of the ribosome for aminoacyl-tRNA, thus increasing their reactivity as acceptors for peptidyl transferase.
  Evidence for the pathway: by sequence model
